Regulon: PckR regulon
Organism: Rhizobium leguminosarum bv. viciae 3841
Source: RegPrecise 3
Regulator type: Transcription factor
Regulation mode: repressor
Size: 25 genes in 10 operons
Method: comparative genomics reconstruction; positions are relative to the first gene's start codon
Biological process: Central carbohydrate metabolism
Regulator family: LacI
Regulator locus tag: RL4145
Regulog: PckR - Rhizobiales

Regulated operons:
- COG5480-pykA. Site: AAATATAATCGATTAGCATT at -81 (score 4.5). Genes: COG5480 (RL4061): Predicted integral membrane protein; pykA (RL4060): Pyruvate kinase (EC 2.7.1.40).
- COG3931-COG3492. Site: AATGCTAATCGATTATATTT at -140 (score 4.5). Genes: COG3931 (RL4062): Predicted N-formylglutamate amidohydrolase; COG3492 (RL4063): hypothetical protein.
- pckR-hpr. Site: CGATTAAATCTTTTAATTAA at -88 (score 4.1). Genes: pckR (RL4145): Transcriptional regulator of phosphoenolpyruvate carboxykinase, LacI family; hpr (RL4144): Glyoxylate reductase (EC 1.1.1.79) / Hydroxypyruvate reductase (EC 1.1.1.81).
- sdhC-sdhD-sdhA-sdhB. Site: AACGCGAATCGATTAAATTA at -168 (score 4.4). Genes: sdhC (RL4446): Succinate dehydrogenase cytochrome b-556 subunit; sdhD (RL4445): Succinate dehydrogenase hydrophobic membrane anchor protein; sdhA (RL4444): Succinate dehydrogenase flavoprotein subunit (EC 1.3.99.1); sdhB (RL4443): Succinate dehydrogenase iron-sulfur protein (EC 1.3.99.1).
- mgsA-glk. Site: CGGTCAAATCGATTGAATTG at -39 (score 5.1). Genes: mgsA (RL0183): Methylglyoxal synthase (EC 4.2.3.3); glk (RL0182): Glucokinase (EC 2.7.1.2).
- eda. Site: GAATTCAATCGTTTCAAGGA at -32 (score 4.7). Genes: eda (RL4162): 2-dehydro-3-deoxyphosphogluconate aldolase (EC 4.1.2.14) / 4-Hydroxy-2-oxoglutarate aldolase (EC 4.1.3.16).
- fba. Sites: ACTTTCAAACGATTGAATTG at -156 (score 5.3); GAATTCAATCGTTTCAATGA at -137 (score 4.9). Genes: fba (RL4012): Fructose-bisphosphate aldolase class I (EC 4.1.2.13).
- zwf-pgl-edd. Site: TTTTTAAATCGATTAGATTA at -57 (score 5.5). Genes: zwf (RL0753): Glucose-6-phosphate 1-dehydrogenase (EC 1.1.1.49); pgl (RL0752): 6-phosphogluconolactonase (EC 3.1.1.31), eukaryotic type; edd (RL0751): Phosphogluconate dehydratase (EC 4.2.1.12).
- mdh-sucC-RL4437-sucD-sucA-AZC_4012-sucB. Site: GTATCTAAACGATTGAAAAC at -135 (score 5.1). Genes: mdh (RL4439): Malate dehydrogenase (EC 1.1.1.37); sucC (RL4438): Succinyl-CoA ligase [ADP-forming] beta chain (EC 6.2.1.5); RL4437: hypothetical protein; sucD (RL4436): Succinyl-CoA ligase [ADP-forming] alpha chain (EC 6.2.1.5); sucA (RL4435): 2-oxoglutarate dehydrogenase E1 component (EC 1.2.4.2); AZC_4012 (RL4434): hypothetical protein; sucB (RL4433): Dihydrolipoamide succinyltransferase component (E2) of 2-oxoglutarate dehydrogenase complex (EC 2.3.1.61).
- pckA. Sites: CTATTCAAACGATTTAAAAT at -158 (score 5.5); AATTTAAATCGATTAATTAT at -128 (score 5.4). Genes: pckA (RL0037): Phosphoenolpyruvate carboxykinase (EC 4.1.1.49).
